# Klra3
Organism: Mus musculus
Protein name: Killer cell lectin-like receptor 3

Receptors in cell-cell communication lists:
1. H2-K1|H2-D1|H2-Q4|H2-Q7|H2-Q10: listed by Baccin 2020; membrane ligand; curators' verdict: correct; KEGG map 04650